Olfr328 (MGI:MGI:3030162)
Organism: Mus musculus
Type: Gene Ontology causal activity model

Annotated activities:
- Or2t47 acts causally upstream of or within sensory perception of smell [sequence alignment: PMID 14611657]
- Or2t47 acts causally upstream of or within G protein-coupled receptor signaling pathway [sequence alignment: PMID 14611657]
- Or2t47 has olfactory receptor activity [sequence alignment: PMID 14611657]
Other statements:
- Or2t47 (located in membrane) [sequence alignment: PMID 14611657]